Causal activity model. Organism: Danio rerio.

1. activity of bglap [mutant phenotype: PMID 35748539]
   is causally upstream of or within fin regeneration [mutant phenotype: PMID 35748539]

Gene products: bglap

Model: Osteoblast polarized migration during fin regeneration enabled by bglap Drer